Organism: Escherichia coli str. K-12 substr. MG1655
Source: Abasy Atlas
Method: natural decomposition of the regulatory network into locally independent modules

Genes:
- lyx
- plaR
- sgbE: L-ribulose-5-phosphate 4-epimerase
- sgbH: 3-keto-L-gulonate 6-phosphate decarboxylase
- sgbU: predicted L-xylulose 5-phosphate 3-epimerase
- yiaK: 2,3-diketo-L-gulonate reductase monomer
- yiaL: conserved protein
- yiaM: 2,3-diketo-L-gulonate:Na+ symporter - membrane subunit
- yiaN: 2,3-diketo-L-gulonate:Na+ symporter - membrane subunit
- yiaO: 2,3-diketo-L-gulonate:Na+ symporter - periplasmic binding protein

Regulatory module: Module M13: pentose catabolic process
Enriched processes: pentose catabolic process (GO:0019323, q = 3.8e-02); L-lyxose metabolic process (GO:0019324, q = 8.2e-06); L-arabinose catabolic process (GO:0019572, q = 3.8e-02); carbohydrate transmembrane transport (GO:0034219, q = 9.3e-05)
